Forkhead box protein O1 (FOXO1, UniProt Q12778)

Organism: Homo sapiens

Function
Transcription factor that is the main target of insulin signaling and regulates metabolic homeostasis in response to oxidative stress. Binds to the insulin response element (IRE) with consensus sequence 5'-TT[G/A]TTTTG-3' and the related Daf-16 family binding element (DBE) with consensus sequence 5'-TT[G/A]TTTAC-3'. Activity suppressed by insulin. Main regulator of redox balance and osteoblast numbers and controls bone mass. Orchestrates the endocrine function of the skeleton in regulating glucose metabolism. Acts synergistically with ATF4 to suppress osteocalcin/BGLAP activity, increasing glucose levels and triggering glucose intolerance and insulin insensitivity. Also suppresses the transcriptional activity of RUNX2, an upstream activator of osteocalcin/BGLAP. In hepatocytes, promotes gluconeogenesis by acting together with PPARGC1A and CEBPA to activate the expression of genes such as IGFBP1, G6PC and PCK1. Important regulator of cell death acting downstream of CDK1, PKB/AKT1 and SKT4/MST1. Promotes neural cell death. Mediates insulin action on adipose tissue. Regulates the expression of adipogenic genes such as PPARG during preadipocyte differentiation and, adipocyte size and adipose tissue-specific gene expression in response to excessive calorie intake. Regulates the transcriptional activity of GADD45A and repair of nitric oxide-damaged DNA in beta-cells. Required for the autophagic cell death induction in response to starvation or oxidative stress in a transcription-independent manner.

Reactions it takes part in
AKT1_phosphate-phosphate complex + Forkhead box protein O3 (FOXO3) => [Forkhead box protein O3 (FOXO3)-phosphate:14-3-3 protein eta (YWHAH):Forkhead box protein O4 (FOXO4):Forkhead box protein O1]
Forkhead box protein O1 => Forkhead box protein O1 with phosphate 

Regulation
RAC-alpha serine/threonine-protein kinase activates (+) Forkhead box protein O1